Deregulation of the EGFR/PI3K/PTEN/Akt/mTORC1 pathway in breast cancer: possibilities for therapeutic intervention
Deregulation of the EGFR/PI3K/PTEN/Akt/mTORC1 pathway in breast cancer: possibilities for therapeutic intervention. Nicole M. Davis, et al. Oncotarget. 2014 Jul;5(13):4603-4650. PMC4148087, F6

The HER2/EGFR receptor is indicated in a blue figure. The downstream PI3K/PTEN/Akt/mTORC1 pathway is regulated by Ras (indicated in green ovals), PTEN indicated in a black octagon, activated Src is indicated by a red oval, IRS1 is indicated by an orange oval. Sites where various small molecule inhibitors suppress this pathway are indicated by red octagons. Sites which stimulate proteins involved in autophagy are indicated by green octagons and ovals. The Serine/threonine-protein kinase ULK1 (ULK1) which is regulated by mTORC1 is indicated in a black oval. The downstream transcription factors regulated by this pathway are indicated in yellow diamond shaped outlines. The Ras/Raf/MEK/ERK pathway also interacts with key proteins involved in protein translation (indicated in green ovals). The two pathways aid in the assembly of the protein translation complex (indicated in purple ovals) responsible for the translation of “weak” mRNAs (indicated in a red line folding over on itself) important in the prevention of apoptosis. Other key proteins inactivated by PI3K/PTEN/Akt/mTORC1 pathway (e.g., TSC, PTEN, GSK-3beta, beta-catenin, Foxo and 4E-BP1 are indicated by black ovals, diamonds and rectangles. Red arrows indicate activating events in pathways. Blocked black arrows indicating inactivating events in pathways.

Possible Homo sapiens genes, matched automatically to the figure's text: EGFR, PIK3CA, SRC, INHA, PTEN, PDK1, TSC2, RHEB, ULK1
